Pathway figure: L-Methionine S-oxide (LMSO) transport and utilization pathway
Paper: In Silico Analysis of the Small Molecule Content of Outer Membrane Vesicles Produced by Bacteroides thetaiotaomicron Indicates an Extensive Metabolic Link between Microbe and Host. William A. Bryant, et al. Front Microbiol. 2017;8:2440. PMC5727896, F3
Possible Homo sapiens genes, matched automatically to the figure's text: ARHGAP11B, MSRB3, MSRB2

Caption: L-Methionine S-oxide (LMSO) transport and utilization pathway. The addition of reactions to model iMM_BT_OMV to represent transfer of LMSO by OMV from Bt to mouse and the enzyme found that could reduce LMSO to L-methionine in mouse. Squares represent reactions and circles represent metabolites, separated into their relevant compartments, “c,” “o,” and “cm,” in the model. Arrows show the direction of reaction flux; solid lines represent parts present in the original model, dash-single-dot lines represent parts added in OMV metabolism and dash-double-dot lines represent the reaction added during gap filling to link imported LMSO to mouse metabolism (by reduction). Reaction names and summaries are underlined.
